NKIRAS2: pathway-derived functional interactions
Reactome functional interaction network. Organism: Homo sapiens.

NKIRAS2 inhibits (-) [inhibition] CHUK, IKBKB, IKBKG, NFKB1, NFKB2, NFKBIA, NFKBIB, RELA.